Organism: Cavia porcellus (Guinea pig)

Member: Leukotriene A-4 hydrolase, gene LTA4H, UniProt P19602, EC 3.3.2.6, 3.4.11.4
  leukotriene A4 + H2O => leukotriene B4 [RHEA:22324]
  (5S,6S)-epoxy-(18R)-hydroxy-(7E,9E,11Z,14Z,16E)-eicosapentaenoate + H2O => resolvin E1 [RHEA:50272]
  (5S,6S)-epoxy-(18S)-hydroxy-(7E,9E,11Z,14Z,16E)-eicosapentaenoate + H2O => 18S-resolvin E1 [RHEA:51988]
  Release of the N-terminal residue from a tripeptide.
  leukotriene A5 + H2O => leukotriene B5 [RHEA:85599]
  Cofactors: Zn(2+)
  Regulation: Inhibited by bestatin. The epoxide hydrolase activity is restrained by suicide inactivation that involves binding of LTA4 to Tyr-379. 4-(4-benzylphenyl)thiazol-2-amine (ARM1) selectively inhibits the epoxide hydrolase activity.
  Location: Cytoplasm
  Function: Bifunctional zinc metalloenzyme that comprises both epoxide hydrolase (EH) and aminopeptidase activities. Acts as an epoxide hydrolase to catalyze the conversion of LTA4 to the pro-inflammatory mediator leukotriene B4 (LTB4), as well as other lipid epoxides. Also has aminopeptidase activity, with high affinity for N-terminal arginines of various synthetic tripeptides. In addition to its pro-inflammatory EH activity, may also counteract inflammation by its aminopeptidase activity, which inactivates by cleavage another neutrophil attractant, the tripeptide Pro-Gly-Pro (PGP), a bioactive fragment of collagen generated by the action of matrix metalloproteinase-9 (MMP9) and prolylendopeptidase (PREPL). Involved also in the biosynthesis of resolvin E1 and 18S-resolvin E1 from eicosapentaenoic acid, two lipid mediators that show potent anti-inflammatory and pro-resolving actions.
  Evidence for the pathway: by similarity

Pathway: leukotriene B4 biosynthesis (lipid metabolism) in Cavia porcellus (Guinea pig).
